Regulated Necrosis

Organism: Homo sapiens
Source: Reactome R-HSA-5218859; GO: programmed necrotic cell death (GO:0097300)

Necrosis has traditionally been considered as a passive, unregulated cell death. However, accumulating evidence suggests that necrosis, like apoptosis, can be executed by genetically controlled and highly regulated cellular process that is morphologically characterized by a loss of cell membrane integrity, intracellular organelles and/or the entire cell swelling (oncosis) (Rello S et al. 2005; Galluzzi L et al. 2007; Berghe TV et al. 2014; Ros U et al. 2020). The morphological hallmarks of the nectotic death have been associated with different forms of programmed cell death including (but not limited to) parthanatos, necroptosis, glutamate-induced oxytosis, ferroptosis, inflammasome-mediated necrosis etc. Each of them can be triggered under certain pathophysiological conditions. For example UV, ROS or alkylating agents may induce poly(ADP-ribose) polymerase 1 (PARP1) hyperactivation (parthanatos), while tumor necrosis factor (TNF) or toll like receptor ligands (LPS and dsRNA) can trigger necrosome-mediated necroptosis. The initiation events, e.g., PARP1 hyperactivation, necrosome formation, activation of NADPH oxidases, in turn trigger one or several common intracellular signals such as NAD+ and ATP-depletion, enhanced Ca2+ influx, dysregulation of the redox status, increased production of reactive oxygen species (ROS) and the activity of phospholipases. These signals affect cellular organelles and membranes leading to osmotic swelling, massive energy depletion, lipid peroxidation and the loss of lysosomal membrane integrity. Different mechanisms of permeabilization have emerged depending on the cell death form. Pore formation by gasdermins (GSDMs) is a hallmark of pyroptosis, while mixed lineage kinase domain-like (MLKL) protein facilitates membrane permeabilization in necroptosis, and phospholipid peroxidation leads to membrane damage in ferroptosis. This diverse repertoire of mechanisms leading to membrane permeabilization contributes to define the specific inflammatory and immunological outcome of each type of regulated necrosis. Regulated or programmed necrosis eventually leads to cell lysis and release of cytoplasmic content into the extracellular region that is often associated with a tissue damage resulting in an intense inflammatory response.
The Reactome module describes necroptosis and pyroptosis.
PMID: 24452471, 23770045, 15711936, 17431418, 32244433, 24563506

Part of: Programmed Cell Death
Child pathways:
- Pyroptosis
- RIPK1-mediated regulated necrosis

Genes (sub-pathways included) (59): BAK1, BAX, BIRC2, BIRC3, CASP1, CASP3, CASP4, CASP5, CASP8, CDC37, CFLAR, CHMP2A, CHMP2B, CHMP3, CHMP4A, CHMP4B, CHMP4C, CHMP6, CHMP7, CYCS, ELANE, FADD, FAS, FASLG, FLOT1, FLOT2, GSDMD, GSDME, GZMB, HMGB1, HSP90AA1, IL18, IL1A, IL1B, IRF1, IRF2, ITCH, MLKL, OGT, PDCD6IP, PELI1, PRKN, RIPK1, RIPK3, RPS27A, SDCBP, STUB1, TNFRSF10A, TNFRSF10B, TNFSF10, TP53, TP63, TRADD, TRAF2, UBA52, UBB, UBC, UBE2L3, XIAP
Human alphaherpesvirus 1 strain 17 genes: RIR1
Influenza A virus (A/Puerto Rico/8/1934(H1N1)) genes: NS